The regulation of major histocompatibility complex class I (MHC‐I) expression in non–small cell lung cancer cells by epidermal growth factor receptor (EGFR)‐MEK‐extracellular signal‐regulated kinase (ERK) signaling
Mutational activation of the epidermal growth factor receptor down‐regulates major histocompatibility complex class I expression via the extracellular signal‐regulated kinase in non–small cell lung cancer. Satomi Watanabe, et al. Cancer Sci. 2019 Jan;110(1):52-60. PMC6317949, Figure 6

Model for the regulation of major histocompatibility complex class I (MHC‐I) expression in non–small cell lung cancer cells by epidermal growth factor receptor (EGFR)‐MEK‐extracellular signal‐regulated kinase (ERK) signaling. Mutational activation of EGFR leads to down‐regulation of MHC‐I expression through the MEK‐ERK signaling pathway. EGFR‐tyrosine kinase inhibitors and the MEK inhibitor trametinib increase MHC‐I expression via inhibition of ERK activation. The increase in MHC‐I expression facilitates recognition of the cancer cells by intratumoral T cells and thereby promotes an antitumor immune response

Candidate Homo sapiens genes, from OCR of the figure and alias matching: MAP2K1, MAP2K2, PIK3CA, PIK3CB, PIK3CD, MAPK1, MAPK3, PIK3R3, AKT3, PIK3R6, PIK3R5, PIK3R4, EGFR, AKT2, PIK3CG, AKT1
